Pathway figure: Comparison between healthy (A) and cancer (B) cells: circadian and metabolic differences in NADPH cellular handling
Paper: Circadian and Metabolic Perspectives in the Role Played by NADPH in Cancer. Isabel Méndez, et al. Front Endocrinol (Lausanne). 2018;9:93. PMC5862808, F1

Caption: Comparison between healthy (A) and cancer (B) cells: circadian and metabolic differences in NADPH cellular handling. In both entities, there is a dual interaction between the transcriptional and the redox circadian clocks. However, in cancerous cells, the daily variations in biochemical and molecular phenomena are disrupted. A major difference between a normal and a transformed cancer cell is the bioenergetic adaptation in which the main mitochondrial activity is no longer ATP production (glycolysis/oxidative phosphorylation en healthy cells) but the constant input of metabolic intermediaries (Warburg effect, or aerobic glycolysis, in cancerous cells) that are needed for cellular duplication. A distinctive biochemical characteristic in carcinogenesis is the increased availability of the anabolic coenzyme, NADPH; NADPH can be potentially be formed by various enzymatic reactions. Regarding the higher levels of NADPH, the production of acetyl-CoA (AcCoA) is also increased by the activity of the cytoplasmic enzyme citrate lyase. In the figure, events or enzymatic reactions that show circadian rhythmicity are depicted by the symbol ~; for example, circadian rhythmicity of the pentose phosphate pathway (PPP) in normal cells. Question marks (?) indicate events or enzymatic reactions that have not been characterized as showing putative daily rhythmicity in either healthy or cancer cells.
